MNXR159509: Transport of LysValTrp, Extracellular

Reaction: PMF [side 1] + Lysyl-Valyl-Tryptophan [side 1] = PMF [side 2] + Lysyl-Valyl-Tryptophan [side 2]
Mass and charge balanced. Transport between compartments.

The same reaction in each source database:
- BiGG LYSVALTRPt (Transport of LysValTrp, Extracellular): H+ [cytosol] + Lysyl-Valyl-Tryptophan [cytosol] = H+ [extracellular] + Lysyl-Valyl-Tryptophan [extracellular]
